EC 2.5.1.51: beta-pyrazolylalanine synthase

Other names: beta-(1-pyrazolyl)alanine synthase; beta-pyrazolealanine synthase; beta-pyrazolylalanine synthase (acetylserine); BPA-synthase; O(3)-acetyl-L-serine acetate-lyase (adding pyrazole); pyrazolealanine synthase; pyrazolylalaninase
Class: Transferases (EC 2.-.-.-) > Transferring alkyl or aryl groups, other than methyl groups (EC 2.5.-.-) > Transferring alkyl or aryl groups, other than methyl groups (EC 2.5.1.-)
Reaction catalysed:
- pyrazole + O-acetyl-L-serine = 3-(pyrazol-1-yl)-L-alanine + acetate + H(+)
Rhea reactions: pyrazole + O-acetyl-L-serine = 3-(pyrazol-1-yl)-L-alanine + acetate + H(+) (RHEA:13117)
Comments:
- Highly specific for acetylserine and pyrazole.
- Not identical with EC 2.5.1.52.
- Formerly EC 4.2.99.14 and EC 4.2.99.17.
Cofactors recorded on its proteins: pyridoxal 5'-phosphate (1)
Pathways recorded on its proteins:
- Amino-acid biosynthesis; L-cysteine biosynthesis; L-cysteine from L-serine (1)

Swiss-Prot proteins (1 in 1 organisms):
- Citrullus lanatus (Watermelon) (Citrullus vulgaris): Q43317
